Pathway: 1-deoxy-D-xylulose 5-phosphate biosynthesis
Organism: Jannaschia sp. (strain CCS1)

Class: Metabolic intermediate biosynthesis

Sub-pathway: 1-deoxy-D-xylulose 5-phosphate from D-glyceraldehyde 3-phosphate and pyruvate
Step 1 of 1: 1-deoxy-D-xylulose-5-phosphate synthase 1, gene dxs1 (Jann_0088), UniProt Q28WA7, EC 2.2.1.7
  D-glyceraldehyde 3-phosphate + pyruvate + H(+) = 1-deoxy-D-xylulose 5-phosphate + CO2 [RHEA:12605]
  Cofactors: Mg(2+), thiamine diphosphate
  Evidence for the pathway: by sequence model
Step 1 of 1: 1-deoxy-D-xylulose-5-phosphate synthase 2, gene dxs2 (Jann_0170), UniProt Q28W25, EC 2.2.1.7
  D-glyceraldehyde 3-phosphate + pyruvate + H(+) = 1-deoxy-D-xylulose 5-phosphate + CO2 [RHEA:12605]
  Cofactors: Mg(2+), thiamine diphosphate
  Evidence for the pathway: by sequence model
